Chicken telomerase reverse transcriptase mediates LMH cell pyroptosis by regulating the nuclear factor-kappa B signaling pathway
Chicken telomerase reverse transcriptase mediates LMH cell pyroptosis by regulating the nuclear factor-kappa B signaling pathway. Yong Xiang, et al. Poult Sci. 2022 Jun;101(6):101826. PMC9170928, F8

The mutual regulation of chicken telomerase reverse transcriptase and NF-κB signaling pathway to mediate pyroptosis in LMH cells.

Possible Homo sapiens genes, matched automatically to the figure's text: IFNG, GSDMA, NLRP3, IL1B
Possible Mus musculus genes, matched automatically to the figure's text: Ifng, Gsdma, Nlrp3
